MIBiG BGC0003014: 

Organism: Streptomyces sparsogenes ATCC 25498  (NCBI taxon 67365)
Biosynthetic class: ribosomal, RiPP (RiPP type Sactipeptide)
Locus: NZ_MAXF01000149.1, positions 23820-25784. Evidence linking the locus to the compound: Heterologous expression [doi:10.1021/acsbiomedchemau.2c00085]
Annotation: completeness complete, quality low, entry retired (Missing compound name).

References: doi:10.1021/acsbiomedchemau.2c00085